Curated chemical-gene interactions, Comparative Toxicogenomics Database
Organism: Homo sapiens

The compound results in decreased expression of mRNA:
- COL1A1 (PMID 11216681)

Compound: chromic phosphate (MeSH C509369)
